Possible Homo sapiens genes, matched automatically to the figure's text: HK2, LDHA, MYC

Caption: MYC promotes anabolic metabolism. Normal quiescent cells (left) predominantly rely on mitochondrial oxidative phosphorylation (OXPHOS) to generate ATP energy. Breakdown of glucose in glycolysis and mitochondrial Krebs cycle yields ATP and reducing equivalents (NADH and FADH2). The transfer of electrons from reducing equivalents to molecular oxygen during OXPHOS completes the ATP-generating processes, yielding altogether 36 ATPs per glucose molecule. Supraphysiological expression of MYC induces a shift to anabolic metabolism (right), which predominantly produces building blocks for biosynthesis of macromolecules (nucleic acids, proteins, carbohydrates, lipids) at cost of less energy production. While aerobic glycolysis i.e. Warburg effect produces only 4 ATPs per glucose molecule, the glycolysis and parallel running pentose phosphate pathway (not shown in the figure) generate plenty of reducing equivalents for biosynthetic reactions. MYC also enhances utilization of glutamine-derived carbon for biosynthetic reactions and MYC transformed cells may use alpha-ketoglutarate (α-KG), a product of glutaminolysis, as a key anaplerotic substrate to maintain Krebs cycle-dependent biosynthetic reactions. The metabolic target genes regulated by MYC are marked with pink color. GLUT1, Glucose transporter 1; HK2, Hexokinase 2; LDH-A, Lactate dehydrogenase A; MCT, Monocarboxylate transporter; ASCT2, ASC amino acid transporter; SN2, System N glutamine transporter 2; GLS1, Glutaminase 1.
Paper: MYC and AMPK–Save Energy or Die!. Heidi M. Haikala, et al. Front Cell Dev Biol. 2017;5:38. PMC5386972, F2
Pathway figure: MYC promotes anabolic metabolism
